SPZ1: innate immunity interactions
Curated in InnateDB. Organism: Homo sapiens.

APP interacts with SPZ1 (physical association). protein array, PMID 21832049